Dietary Fats
Gobiocypris rarus, Comparative Toxicogenomics Database, MeSH D004041

Effects on cell and tissue processes:
- bisphenol A affects the reaction [Dietary Fats results in increased fat cell differentiation], in Abdominal Fat (PMID 33010594)
- Dietary Fats results in increased fat cell differentiation, in Abdominal Fat (PMID 33010594)
